# glycerophosphodiester phosphodiesterase
KEGG ortholog K18696
Symbol: GDE1
EC: 3.1.4.46

[Reactions catalysed]
  sn-Glycero-3-phosphocholine + H2O <=> Choline + sn-Glycerol 3-phosphate (R01030)
  sn-Glycero-3-phosphoethanolamine + H2O <=> Ethanolamine + sn-Glycerol 3-phosphate (R01470)

[Pathways]
  Glycerophospholipid metabolism (map00564)

[Functional classification]
  Enzymes > 3. Hydrolases > 3.1  Acting on ester bonds > 3.1.4  Phosphoric-diester hydrolases > 3.1.4.46  glycerophosphodiester phosphodiesterase

[Genes in model organisms]
  Saccharomyces cerevisiae (budding yeast): GDE1
  Arabidopsis thaliana (thale cress): SRG3, GDPD2, GDPD3
  Schizosaccharomyces pombe (fission yeast): gde1
  Oryza sativa japonica (Japanese rice): 4329468, 4335688, 4346156

[Cross-references]
  COG: COG0584 COG0666 COG5408
  GO: 0008889

[References]
  Fisher E et al. Glycerophosphocholine-dependent growth requires Gde1p (YPL110c) and Git1p in Saccharomyces cerevisiae. J Biol Chem 280:36110-7 (2005) doi:10.1074/jbc.M507051200
  Fernandez-Murray JP and McMaster CR. Glycerophosphocholine catabolism as a new route for choline formation for phosphatidylcholine synthesis by the Kennedy pathway. J Biol Chem 280:38290-6 (2005) doi:10.1074/jbc.M507700200
